CSF2RA
Organism: Homo sapiens
Protein name: Granulocyte-macrophage colony-stimulating factor receptor subunit alpha

Ligands in cell-cell communication lists:
CSF2 (Granulocyte-macrophage colony-stimulating factor): listed by Baccin 2019 (via LIANA), CellCall (via LIANA), CellTalkDB, ConnectomeDB2025, Guide to Pharmacology (via LIANA), HPMR (via LIANA), Kirouac 2010 (via LIANA), LRdb, NicheNet v1, NicheNet v2, OmniPath ligrecextra, Pavlicev 2017, Qiao 2014, Ramilowski 2015, Raredon 2019, connectomeDB2020, iTALK; secreted ligand; literature supported; stimulation; CSF; PMID 2828352, 10572088, 1702217, 8910448, 9211889, 10753826, 11015446, 24030977, 19833085, 20805416, 22869907, 12811837, 9187659, 14610620, 23046136, 2645577, 11777960, 20406969, 18551128, 18692472, 2555171, 7957082, 12393492, 11306493, 24091328, 11867689, 26192618, 27396825, 27216177, 22323450, 21765015, 23331499
CSF3 (Granulocyte colony-stimulating factor): listed by Guide to Pharmacology (via LIANA), LIANA consensus, NicheNet v1, NicheNet v2, OmniPath ligrecextra; predicted; stimulation; PMID 10572088, 23331499
IL3 (Interleukin-3): listed by CellCall (via LIANA), Cellinker (via LIANA), LIANA consensus, NicheNet v2
IL5 (Interleukin-5): listed by CellCall (via LIANA), Cellinker (via LIANA), LIANA consensus, NicheNet v1; predicted
CSF1 (Macrophage colony-stimulating factor 1): listed by LIANA consensus, NicheNet v1, NicheNet v2; predicted
PIK3CB (Phosphatidylinositol 4,5-bisphosphate 3-kinase catalytic subunit beta isoform): listed by NicheNet v1; predicted